Target: NOTCH1
Organism: Homo sapiens
Identifier: P46531
Protein name: Neurogenic locus notch homolog protein 1

Regulation collected from pathway and interaction resources:
NOTCH1 (Neurogenic locus notch homolog protein 1) activates NOTCH1 [BioGRID, HINT, HPRD, NetPath, SPIKE; PMID 10669757, 15561108, 11425854, 11585921, 16011479, 16530044, 16738328, 19075186, 19701457, 20393564, 20972443, 26996961, 10082551, 10713164, 10747963, 11006133, 11418662, 11564735, 11604490, 11604511, 11827460, 12370315, 12644465, 12913000, 14500836, 14583609, 14638857, 8749394, 8755477, 9169836, 18495817]
JAG1 (Protein jagged-1) activates (majority of sources) or inhibits NOTCH1 [ACSN, BioGRID, CellCall, CellChatDB, CellPhoneDB, CellTalkDB, Cui2007, DIP, DLRP, EMBRACE, Fantom5, HINT, HPMR, HPRD, ICELLNET, IntAct, KEGG, KEGG-MEDICUS, Kirouac2010, Lit-BM-17, NetPath, Ramilowski2015, SIGNOR, SPIKE, STRING, SignaLink3, UniProt, Wang, connectomeDB2020, iTALK; PMID 22330899, 22363130, 769772111006133, 11006133, 22353464, 7697721, 18660822, 23086448, 15137944, 16921404, 18292500, 11, 21820430, 16713569, 17537801, 18495817, 10958687, 18988627, 21071413, 23331499]
MAML1 (Mastermind-like protein 1) activates (majority of sources) or inhibits NOTCH1 [Cui2007, HINT, HPRD, IntAct, Lit-BM-17, NetPath, SIGNOR, SPIKE, Wang; PMID 11101851, 12370315, 12644465, 16530044, 17573339, 18427106, 19907488, 20972443, 22325781, 23022380, 11390662, 11997524, 21820430, 22100894, 16713569]
FBXW7 (F-box/WD repeat-containing protein 7) inhibits (majority of sources) or activates NOTCH1 [BioGRID, DIP, HINT, HPRD, IntAct, LMPID, NetPath, SIGNOR, SPIKE, SignaLink3, Wang; PMID 11425854, 27229929, 32792479, 17909182, 20823234, 25344755, 28459460, 11585921, 11461910, 15546612, 16713569, 20571051, 17646408, 23331499]
JAG2 (Protein jagged-2) activates (majority of sources) or inhibits NOTCH1 [CellCall, CellChatDB, CellPhoneDB, CellTalkDB, Cui2007, DLRP, EMBRACE, Fantom5, Guide2Pharma, HPMR, HPRD, ICELLNET, KEGG-MEDICUS, Kirouac2010, NetPath, Ramilowski2015, SIGNOR, SPIKE, STRING, SignaLink3, UniProt, Wang, connectomeDB2020, iTALK; PMID 1100613311006130, 22353464, 11006133, 9315665, 16921404, 21352254, 22503540, 16713569, 10958687, 18988627, 21071413, 23331499]
DLL4 (Delta-like protein 4) activates NOTCH1 [CellCall, CellChatDB, CellPhoneDB, CellTalkDB, Cui2007, DLRP, EMBRACE, Fantom5, HINT, HPMR, HPRD, ICELLNET, KEGG-MEDICUS, Ramilowski2015, SIGNOR, SPIKE, STRING, SignaLink3, UniProt, Wang, Wojtowicz2020, connectomeDB2020, iTALK; PMID 10837024, 11739188, 16219802, 22353464, 15137944, 19494260, 16140393, 16713569, 18988627, 23331499]
GSK3B (Glycogen synthase kinase-3 beta) activates NOTCH1 [ACSN, HPRD, PhosphoPoint, SIGNOR, SPIKE; PMID 11967263, 14663202, 15020233, 15465828, 16944320, 21828089, 8524413, 9832503, 12123574, 16713569]
DLL1 (Delta-like protein 1) activates NOTCH1 [CellCall, CellChatDB, CellPhoneDB, CellTalkDB, Cui2007, DLRP, EMBRACE, Fantom5, HPMR, HPRD, ICELLNET, KEGG-MEDICUS, Kirouac2010, NetPath, Ramilowski2015, SIGNOR, SPIKE, STRING, UniProt, Wang, connectomeDB2020, iTALK; PMID 1006133, 98194281, 22353464, 11006133, 9819428, 21685328, 11, 16140393, 17537801]
DTX1 (E3 ubiquitin-protein ligase DTX1) activates NOTCH1 [BioGRID, Cui2007, HINT, HPRD, NetPath, SIGNOR, SPIKE, SignaLink3, Wang; PMID 20208568, 11226752, 17573339, 11564735, 11153911, 22162134, 18988627, 21071413, 23331499]
DLL3 (Delta-like protein 3) activates NOTCH1 [CellCall, CellChatDB, CellPhoneDB, CellTalkDB, DLRP, EMBRACE, ICELLNET, KEGG, KEGG-MEDICUS, LRdb, NetPath, SIGNOR, SignaLink3, Wang, connectomeDB2020, iTALK; PMID 22353464, 29910816, 16921404, 18676613, 16140393, 10958687, 23331499]
PSEN1 (Presenilin-1) activates NOTCH1 [BioGRID, CellTalkDB, Cellinker, EMBRACE, Fantom5, HINT, HPRD, NetPath, Ramilowski2015, SIGNOR, SPIKE, STRING, Wang, connectomeDB2020, iTALK; PMID 10077672, 10206645, 12374741, 28351972, 30598546, 10593990, 16713569]
ADAM17 (Disintegrin and metalloproteinase domain-containing protein 17) activates NOTCH1 [ACSN, CellCall, CellTalkDB, Cellinker, Cui2007, EMBRACE, Fantom5, HPRD, HPRD-phos, KEGG, KEGG-MEDICUS, Ramilowski2015, SIGNOR, STRING, Wang, connectomeDB2020, iTALK; PMID 19601831, 19704010, 19726682, 10882063, 9620803, 96]
CCN3 (CCN family member 3) activates NOTCH1 [CellTalkDB, Cellinker, Cui2007, EMBRACE, Fantom5, HPMR, HPRD, NetPath, Ramilowski2015, SPIKE, SignaLink3, Wang, connectomeDB2020, iTALK; PMID 1590625312050160, 15906253, 12050162, 12, 16713569, 23331499]
ADAM10 (Disintegrin and metalloproteinase domain-containing protein 10) activates NOTCH1 [ACSN, CellTalkDB, Cellinker, LRdb, SIGNOR, Wang; PMID 19601831, 19704010, 19726682, 22399336, 28624438]
KAT2B (Histone acetyltransferase KAT2B) activates NOTCH1 [Cui2007, HPRD, NetPath, SIGNOR, SPIKE, Wang; PMID 10747963, 14500836, 22120716, 23029358, 16713569]
NUMB (Protein numb homolog) inhibits (majority of sources) or activates NOTCH1 [BioGRID, Cui2007, HINT, HPRD, KEGG, NetPath, SIGNOR, SPIKE, Wang; PMID 8755477, 23252402, 12682059, 15358736, 16713569]
SNW1 (SNW domain-containing protein 1) activates NOTCH1 [Cui2007, HINT, HPRD, Lit-BM-17, NetPath, SIGNOR, SPIKE, Wang; PMID 10713164, 11404076, 15546612, 17573339, 17145710]
DYRK2 (Dual specificity tyrosine-phosphorylation-regulated kinase 2) inhibits NOTCH1 [PhosphoSite, SIGNOR; PMID 25344755, 27335110, 27806347, 31605148]
ITCH (E3 ubiquitin-protein ligase Itchy homolog) activates (majority of sources) or inhibits NOTCH1 [Cui2007, HPRD, KEGG, NetPath, SIGNOR, SPIKE, SignaLink3, Wang; PMID 12682059, 10940313, 16713569, 23331499]
MFNG (Beta-1,3-N-acetylglucosaminyltransferase manic fringe) activates (majority of sources) or inhibits NOTCH1 [CellCall, CellTalkDB, EMBRACE, Fantom5, HPRD, KEGG-MEDICUS, Ramilowski2015, SIGNOR, SPIKE, Wang, connectomeDB2020, iTALK; PMID 10935626, 12486116, 12, 16713569]
PLXNA1 (Plexin-A1) acts on NOTCH1 [Fantom5, HPMR, HPRD, Ramilowski2015, SPIKE, iTALK; PMID 12050162, 12, 15906253, 16713569]
SMAD3 (SMAD family member 3) activates NOTCH1 [Cui2007, HPRD, NetPath, SIGNOR, SPIKE, SignaLink3, Wang; PMID 14638857, 16713569, 18988627, 23331499]
CDK8 (Cyclin-dependent kinase 8) activates (majority of sources) or inhibits NOTCH1 [PhosphoSite, SIGNOR, SignaLink3; PMID 15546612, 25344755, 23331499]
CNTN1 (Contactin-1) activates NOTCH1 [CellChatDB, CellPhoneDB, Cui2007, HPRD, ICELLNET, NetPath, SPIKE, SignaLink3, Wang, connectomeDB2020; PMID 14567914, 16713569, 23331499]
DAB1 (Disabled homolog 1) activates NOTCH1 [SIGNOR, SignaLink3; PMID 22394407, 18593473, 23331499]
DLK1 (Protein delta homolog 1) inhibits NOTCH1 [CellChatDB, CellPhoneDB, CellTalkDB, DLRP, ICELLNET, LRdb, Ramilowski2015, SIGNOR, STRING, connectomeDB2020, iTALK; PMID 22353464, 21419176, 16921404]
LCK (Tyrosine-protein kinase Lck) activates NOTCH1 [HPRD, NetPath, PhosphoPoint, SIGNOR, SPIKE, SignaLink3, Wang; PMID 14583609, 16713569, 23331499]
LFNG (Beta-1,3-N-acetylglucosaminyltransferase lunatic fringe) activates (majority of sources) or inhibits NOTCH1 [CellCall, Cui2007, HPRD, KEGG, SIGNOR, SPIKE, Wang; PMID 10935626, 12486116, 16713569]
MAML3 (Mastermind-like protein 3) activates NOTCH1 [Cui2007, HPRD, Lit-BM-17, NetPath, SPIKE, SignaLink3, Wang; PMID 12370315, 23022380, 23331499]
UBA52 (Ubiquitin-ribosomal protein eL40 fusion protein) acts on NOTCH1 [Fantom5, HINT, iTALK; PMID 17909182, 20823234, 25344755]
CCNC+CDK8+MED12+MED13+MED13L complex inhibits NOTCH1 [SIGNOR; PMID 15546612, 25344755]
CSNK2A1 (Casein kinase II subunit alpha) acts on NOTCH1 [PhosphoSite, iPTMnet; PMID 21685388, 24220241]
CTNNB1 (Catenin beta-1) activates NOTCH1 [HINT, SIGNOR; PMID 19000719, 33189893]
FURIN (Furin) inhibits (majority of sources) or activates NOTCH1 [Cui2007, HPRD, SIGNOR, SPIKE, Wang; PMID 9653148, 22479394]
LTC4S (Leukotriene C4 synthase) activates NOTCH1 [SignaLink3; PMID 11390662, 23331499]
MAML2 (Mastermind-like protein 2) activates NOTCH1 [Cui2007, HPRD, NetPath, SPIKE, SignaLink3, Wang; PMID 12370315, 23331499]
MFAP2 (Microfibrillar-associated protein 2) activates NOTCH1 [CellTalkDB, Cellinker, Fantom5, Ramilowski2015, STRING, SignaLink3, iTALK; PMID 16492672, 23331499]
MFAP5 (Microfibrillar-associated protein 5) activates (majority of sources) or inhibits NOTCH1 [CellTalkDB, Cellinker, EMBRACE, Fantom5, Ramilowski2015, STRING, SignaLink3, Wang, iTALK; PMID 16492672, 23331499]
NCSTN (Nicastrin) activates NOTCH1 [HINT, Wang; PMID 16096062, 30598546]
PIN1 (Peptidyl-prolyl cis-trans isomerase NIMA-interacting 1) activates NOTCH1 [ELM, IntAct, LMPID, Lit-BM-17, SIGNOR; PMID 19151708, 38891776]
POFUT1 (GDP-fucose protein O-fucosyltransferase 1) activates NOTCH1 [Cui2007, HPRD, SIGNOR, Wang; PMID 12697902, 12909620]
POGLUT1 (Protein O-glucosyltransferase 1) activates NOTCH1 [HINT, SIGNOR; PMID 28775322, 22872643]
YY1 (Transcriptional repressor protein YY1) inhibits NOTCH1 [Cui2007, HPRD, NetPath, SIGNOR, SPIKE, Wang; PMID 12913000, 16713569]
APH1A+NCSTN+PSEN1+PSENEN complex activates NOTCH1 [SIGNOR; PMID 25610395]
APP (Amyloid-beta precursor protein) activates NOTCH1 [BioGRID, Wang; PMID 16175584]
CAMK4 (Calcium/calmodulin-dependent protein kinase type IV) activates NOTCH1 [SIGNOR; PMID 23103515]
CCNC (Cyclin-C) inhibits NOTCH1 [SIGNOR; PMID 15546612]
CCNC+CDK19 complex inhibits NOTCH1 [SIGNOR; PMID 25344755]
CCNC+CDK3 complex inhibits NOTCH1 [SIGNOR; PMID 25344755]
CDK19 (Cyclin-dependent kinase 19) inhibits NOTCH1 [PhosphoSite, SIGNOR; PMID 25344755]
CDK3 (Cyclin-dependent kinase 3) inhibits NOTCH1 [PhosphoSite, SIGNOR; PMID 25344755]
CDK5 (Cyclin-dependent kinase 5) activates NOTCH1 [SIGNOR; PMID 33960694]
CNTN6 (Contactin-6) activates NOTCH1 [SIGNOR, connectomeDB2020; PMID 15082708]
CSK (Tyrosine-protein kinase CSK) activates NOTCH1 [SIGNOR; PMID 22479394]
CUL1+FBXW7+RBX1+SKP1 complex inhibits NOTCH1 [SPIKE; PMID 17646408]
DLK2 (Protein delta homolog 2) inhibits NOTCH1 [CellTalkDB, Cellinker, EMBRACE, Fantom5, Ramilowski2015, SIGNOR, connectomeDB2020, iTALK, talklr; PMID 21419176]
DNER (Delta and Notch-like epidermal growth factor-related receptor) activates NOTCH1 [SIGNOR; PMID 15965470]
DYRK1A (Dual specificity tyrosine-phosphorylation-regulated kinase 1A) inhibits NOTCH1 [SIGNOR; PMID 19383720]
EIF3F (Eukaryotic translation initiation factor 3 subunit F) activates NOTCH1 [SIGNOR; PMID 21124883]
GSK3A (Glycogen synthase kinase-3 alpha) inhibits NOTCH1 [SIGNOR; PMID 19214430]
GXYLT1 (Glucoside xylosyltransferase 1) activates NOTCH1 [SIGNOR; PMID 22117070]
GXYLT2 (Glucoside xylosyltransferase 2) activates NOTCH1 [SIGNOR; PMID 22117070]
HEY2 (Hairy/enhancer-of-split related with YRPW motif protein 2) inhibits NOTCH1 [SIGNOR; PMID 16682003]
HIF1AN (Hypoxia-inducible factor 1-alpha inhibitor) inhibits NOTCH1 [SIGNOR; PMID 18299578]
KAT5 (Histone acetyltransferase KAT5) inhibits (majority of sources) or activates NOTCH1 [Cui2007, SIGNOR, Wang; PMID 17636029]
KPNA3 (Importin subunit alpha-4) activates NOTCH1 [SIGNOR; PMID 20454918]
KPNA4 (Importin subunit alpha-3) activates NOTCH1 [SIGNOR; PMID 20454918]
KPNA6 (Importin subunit alpha-7) activates NOTCH1 [SIGNOR; PMID 20454918]
MAML1+RBPJ complex activates NOTCH1 [SPIKE; PMID 18391971]
MAP3K1 (Mitogen-activated protein kinase kinase kinase 1) inhibits NOTCH1 [PhosphoSite, SIGNOR; PMID 27806347]
MAPK8IP1 (C-Jun-amino-terminal kinase-interacting protein 1) inhibits NOTCH1 [SIGNOR; PMID 20508646]
MDM2 (E3 ubiquitin-protein ligase Mdm2) activates NOTCH1 [SIGNOR; PMID 23252402]
NBEA (Neurobeachin) inhibits NOTCH1 [SIGNOR; PMID 26999814]
NCOR2+RBPJ complex inhibits NOTCH1 [SPIKE; PMID 18391971]
NLK (Serine/threonine-protein kinase NLK) inhibits NOTCH1 [SIGNOR; PMID 20118921]
NUMBL (Numb-like protein) inhibits NOTCH1 [Cui2007, HPRD, NetPath, SPIKE, Wang; PMID 9169836]
PIM1 (Serine/threonine-protein kinase pim-1) activates NOTCH1 [SIGNOR; PMID 27281612]
PLK1 (Serine/threonine-protein kinase PLK1) inhibits NOTCH1 [PhosphoSite, SIGNOR; PMID 31597699]
PSEN2 (Presenilin-2) activates NOTCH1 [Cui2007, HPRD, NetPath, SPIKE, Wang; PMID 11518718]
RBP3 (Retinol-binding protein 3) acts on NOTCH1 [CellTalkDB, Fantom5, HPRD, Ramilowski2015, connectomeDB2020, iTALK; PMID 11511084]
RERE (Arginine-glutamic acid dipeptide repeats protein) activates NOTCH1 [SIGNOR; PMID 28144959]
RFNG (Beta-1,3-N-acetylglucosaminyltransferase radical fringe) activates NOTCH1 [SIGNOR, Wang; PMID 12486116]
RUNX2 (Runt-related transcription factor 2) inhibits NOTCH1 [SIGNOR; PMID 20740684]
RUNX3 (Runt-related transcription factor 3) inhibits NOTCH1 [SIGNOR, Wang; PMID 19800882]
SDC3 (Syndecan-3) activates NOTCH1 [SIGNOR; PMID 20696709]
SIAH1 (E3 ubiquitin-protein ligase SIAH1) activates NOTCH1 [SIGNOR; PMID 20940030]
SIRT1 (NAD-dependent protein deacetylase sirtuin-1) inhibits NOTCH1 [SIGNOR; PMID 22223095]
TNF (Tumor necrosis factor) acts on NOTCH1 [CellTalkDB; PMID 32103204]
WNT1 (Proto-oncogene Wnt-1) activates NOTCH1 [SPIKE; PMID 18495817]
WNT4 (Protein Wnt-4) acts on NOTCH1 [CellTalkDB; PMID 32103204]
XXYLT1 (Xyloside xylosyltransferase 1) activates NOTCH1 [SIGNOR; PMID 22117070]
YBX1 (Y-box-binding protein 1) acts on NOTCH1 [connectomeDB2020; PMID 30321499]
ZMIZ1 (Zinc finger MIZ domain-containing protein 1) activates NOTCH1 [Lit-BM-17, SIGNOR; PMID 26522984]
Signalling regulators without a cited paper, each activates NOTCH1: ADAM18 [KEGG]; APH1A, APH1B, BACE2, CSHL1, PSENEN, PTEN, RELN [Wang]; NFX1+PSEN1 [KEGG-MEDICUS]; SKP1 [Cui2007, Wang]
Signalling regulators without a cited paper, each activates (majority of sources) or inhibits NOTCH1: ATRIP, RASD1 [KEGG]
Signalling regulators without a cited paper, each inhibits NOTCH1: DVL1 [KEGG, Wang]; DVL1P1 [KEGG]; DVL2, DVL3, PTBP1, TP63 [Wang]
Signalling regulators without a cited paper, each acts on NOTCH1: HIPK2, PRKCZ [PhosphoSite]
TP53 (Cellular tumor antigen p53) represses transcription of NOTCH1 [ExTRI, PAZAR, TFactS, DoRothEA confidence D; PMID 14991602, 17186020, 17353266, 18359760, 20442293, 20442780, 22833673, 23518503, 23946688, 23965983]
HES1 (Transcription factor HES-1) induces transcription of NOTCH1 [ExTRI, KEGG; PMID 11940670, 15563463, 17098279, 19118200, 23755752, 24301524, 9819428]
IKZF1 (DNA-binding protein Ikaros) represses transcription of NOTCH1 [ExTRI, GEREDB, NTNU.Curated; PMID 18852286, 18941217, 21093322]
KLF4 (Krueppel-like factor 4) induces transcription of NOTCH1 [ExTRI, NTNU.Curated; PMID 19717984, 20442780]
TCF3 (Transcription factor E2-alpha) induces transcription of NOTCH1 [ARACNe-GTEx, ExTRI, GEREDB, ReMap, SIGNOR, DoRothEA confidence C; PMID 19605688, 22577461]
BCL11B (B-cell lymphoma/leukemia 11B) induces transcription of NOTCH1 [ExTRI, Pavlidis2021; PMID 23015591]
CTNNB1 (Catenin beta-1) induces transcription of NOTCH1 [TFactS; PMID 12717450]
ESR2 (Estrogen receptor beta) induces transcription of NOTCH1 [ExTRI, NTNU.Curated; PMID 24743148]
ETV4 (ETS translocation variant 4) induces transcription of NOTCH1 [ExTRI, NTNU.Curated; PMID 21679465]
FOXC1 (Forkhead box protein C1) induces transcription of NOTCH1 [NTNU.Curated; PMID 16678147]
FOXO3 (Forkhead box protein O3) represses transcription of NOTCH1 [SIGNOR; PMID 24749067]
HEY1 (Hairy/enhancer-of-split related with YRPW motif protein 1) induces transcription of NOTCH1 [ExTRI, KEGG; PMID 22172337]
KLF5 (Krueppel-like factor 5) induces transcription of NOTCH1 [HOCOMOCO, TRRUST, DoRothEA confidence A; PMID 21868761]
LEF1 (Lymphoid enhancer-binding factor 1) induces transcription of NOTCH1 [Pavlidis2021; PMID 15545629]
MAML1 (Mastermind-like protein 1) induces transcription of NOTCH1 [SIGNOR; PMID 12370315]
MAML2 (Mastermind-like protein 2) induces transcription of NOTCH1 [SIGNOR; PMID 12370315]
MECP2 (Methyl-CpG-binding protein 2) represses transcription of NOTCH1 [SIGNOR; PMID 25420914]
MSX2 (Homeobox protein MSX-2) induces transcription of NOTCH1 [ExTRI, NTNU.Curated; PMID 19103190]
NOTCH1 (Neurogenic locus notch homolog protein 1) induces transcription of NOTCH1 [SIGNOR; PMID 16990763]
SIRT1 (NAD-dependent protein deacetylase sirtuin-1) represses transcription of NOTCH1 [TRRUST; PMID 23028940]
TP73 (Tumor protein p73) regulates transcription of NOTCH1 [HTRIdb; PMID 21245298]
ZNF263 (Zinc finger protein 263) regulates transcription of NOTCH1 [PAZAR, ReMap, DoRothEA confidence B; PMID 19887448]
hsa-miR-34a targets the mRNA of NOTCH1 [miR2Disease, miRDeathDB, miRTarBase, miRecords, ncRDeathDB; PMID 18803879, 14697198, 17150773, 19773441, 20351093, 22363487, 22438124, 22684561, 23035210, 23085450, 23145211, 23226240, 23430952, 26493107, 28129650, 28145431, 33740991]
hsa-miR-449 targets the mRNA of NOTCH1 [miRTarBase, ncRDeathDB; PMID 21569010, 23226395, 31853185, 32402942, 25179844]
hsa-miR-139 targets the mRNA of NOTCH1 [miRTarBase; PMID 26299922, 27738333, 32913469]
hsa-miR-144-3p targets the mRNA of NOTCH1 [miRTarBase; PMID 21285251, 21929751, 33917330]
hsa-miR-34b-3p targets the mRNA of NOTCH1 [miRDeathDB, miRTarBase; PMID 18803879, 22498974, 23955600]
hsa-miR-129 targets the mRNA of NOTCH1 [miRTarBase; PMID 17150773, 28410211]
hsa-miR-200b-3p targets the mRNA of NOTCH1 [miRTarBase; PMID 23430952, 23955600]
hsa-miR-200c targets the mRNA of NOTCH1 [miRTarBase; PMID 23955600, 26400206]
hsa-miR-30a-5p targets the mRNA of NOTCH1 [miRTarBase; PMID 17150773, 24029422]
hsa-miR-30c targets the mRNA of NOTCH1 [miRTarBase; PMID 23974200, 24029422]
hsa-miR-34a* targets the mRNA of NOTCH1 [miRDeathDB, ncRDeathDB; PMID 18803879, 22438124]
hsa-miR-34c-5p targets the mRNA of NOTCH1 [miRTarBase; PMID 22498974, 23955600]
hsa-miR-106a-3p targets the mRNA of NOTCH1 [miRTarBase; PMID 33917330]
hsa-miR-10b-5p targets the mRNA of NOTCH1 [miRTarBase; PMID 23034333]
hsa-miR-145 targets the mRNA of NOTCH1 [miRTarBase; PMID 32104249]
hsa-miR-145-3p targets the mRNA of NOTCH1 [miRTarBase; PMID 32588730]
hsa-miR-181a-5p targets the mRNA of NOTCH1 [miRTarBase; PMID 22916024]
hsa-miR-30b-5p targets the mRNA of NOTCH1 [miRTarBase; PMID 24029422]
hsa-miR-30d-3p targets the mRNA of NOTCH1 [miRTarBase; PMID 33917330]
hsa-miR-30d-5p targets the mRNA of NOTCH1 [miRTarBase; PMID 24029422]
hsa-miR-30e-5p;hsa-miR-30e targets the mRNA of NOTCH1 [miRTarBase; PMID 24029422]
hsa-miR-326 targets the mRNA of NOTCH1 [miRTarBase; PMID 19955368]
hsa-miR-34b;hsa-miR-34b* targets the mRNA of NOTCH1 [miRDeathDB; PMID 18803879]
hsa-miR-363-3p targets the mRNA of NOTCH1 [miRTarBase; PMID 26709677]
hsa-miR-429 targets the mRNA of NOTCH1 [ncRDeathDB; PMID 25312821]
hsa-miR-455-5p targets the mRNA of NOTCH1 [miRTarBase; PMID 33643896]
hsa-miR-608 targets the mRNA of NOTCH1 [miRTarBase; PMID 32494206]
Small molecules without a cited paper, each acts on NOTCH1: 121513889 [CancerDrugsDB]
Cleavage at Gly1753 by ADAM17 [HPRD; PMID 10882063, 9620803]
Deubiquitination at Lys1759 by EIF3F [SIGNOR; PMID 21124883]
Phosphorylation at Ser1791 by PLK1 [PhosphoSite, SIGNOR; PMID 31597699]; PRKCZ [PhosphoSite]
Phosphorylation at Ser1900 by CSNK2A1 [PhosphoSite]
Hydroxylation at Asn1955 by HIF1AN [SIGNOR; PMID 18299578]
Hydroxylation at Asn2022 by HIF1AN [SIGNOR; PMID 18299578]
Acetylation at Lys2029 by KAT5 [SIGNOR; PMID 17636029]
Acetylation at Lys2049 by KAT5 [SIGNOR; PMID 17636029]
Acetylation at Lys2054 by KAT5 [SIGNOR; PMID 17636029]
Acetylation at Lys2078 by KAT5 [SIGNOR; PMID 17636029]
Phosphorylation at Ser2439 by PLK1 [PhosphoSite, SIGNOR; PMID 31597699]
Phosphorylation at Thr2511 by CDK3 [PhosphoSite, SIGNOR; PMID 25344755]; CDK19 [PhosphoSite, SIGNOR; PMID 25344755]; CDK8 [PhosphoSite, SIGNOR; PMID 25344755]; HIPK2 [PhosphoSite]; DYRK2 [PhosphoSite]; MAP3K1 [PhosphoSite]
Phosphorylation at Ser2513 by CDK3 [PhosphoSite, SIGNOR; PMID 25344755]; CDK19 [PhosphoSite, SIGNOR; PMID 25344755]; CDK8 [PhosphoSite, SIGNOR; PMID 25344755]
Phosphorylation at Ser2516 by CDK3 [PhosphoSite, SIGNOR; PMID 25344755]; CDK19 [PhosphoSite, SIGNOR; PMID 25344755]; CDK8 [PhosphoSite, SIGNOR; PMID 25344755]
Binding partners, no direction known: AKT1 [BioGRID, HINT; PMID 18440314, 27229929]; ATM [DIP, IntAct; PMID 25895060]; BLOC1S1 [HPRD, NetPath; PMID 10747963]; CBL [BioGRID, HPRD; PMID 11777909, 26052821]; EP300 [HINT, HPRD, Lit-BM-17, NetPath, SPIKE, Wang; PMID 11604511, 22100894, 19838210, 14500836]; FLT4 [KEGG]; GFI1B [HPRD, SPIKE; PMID 16713569]; KAT2A [HPRD, SPIKE, Wang; PMID 10747963]; KHDRBS1 [Cui2007, Wang]; NFKB1 [BioGRID, HINT, HPRD, NetPath, SPIKE, Wang; PMID 11418662, 16319921, 8642313, 16713569]; PIK3CG [HPRD, SPIKE; PMID 14583609, 16713569]; PIK3R1 [NetPath, Wang; PMID 14583609]; PIK3R2 [Cui2007, NetPath, Wang; PMID 14583609]; PRKCD [Cui2007, Wang]; PTPN6 [Cui2007, Wang]; RABGAP1L [KEGG]; RABGAP1L [KEGG]; RALB [Cui2007, Wang]; REL [HPRD, SPIKE; PMID 16319921]; RELA [HPRD, SPIKE; PMID 8642313, 16713569]; SMAD4 [Cui2007, Wang]; THRA [KEGG]; WDR12 [Cui2007, HPRD, NetPath, SPIKE, Wang; PMID 11827460]; XIAP [HPRD, IntAct, SPIKE; PMID 17318174]; XRCC6 [HPRD, SPIKE; PMID 16169070, 16713569]

Intercellular roles and location: adhesion, cell adhesion, cell surface, cell surface ligand, extracellular, intracellular, ligand, matrix adhesion, plasma membrane, plasma membrane transmembrane, receptor, transmembrane
SIGNOR pathways: Acute Myeloid Leukemia; NOTCH Signaling; Retinoic acid Signaling
NetPath pathways: Notch
SignaLink pathways: Notch; WNT